superpathway of menaquinol-6 biosynthesis I

11 reactions in ModelSEED biochemistry, ordered through shared intermediates.

1. (2E,6E)-farnesyl-diphosphate:isopentenyl-diphosphate farnesyltranstransferase (adding 3 isopentenyl units) (rxn13477): 3 Isopentenyldiphosphate + Farnesyldiphosphate => 3 PPi + all-trans-Hexaprenyl diphosphate. EC 2.5.1.83
2. RXN-9217.c (rxn21344): H+ + all-trans-Hexaprenyl diphosphate + 1-4-Dihydroxy-2-naphthoate => CO2 + PPi + DMKH2-6. EC 2.5.1.74
3. RXN-9220.c (rxn25456): S-Adenosyl-L-methionine + DMKH2-6 <=> S-Adenosyl-homocysteine + H+ + Menaquinol6. EC 2.1.1.163
4. unnamed reaction (rxn45134): (nothing) => Chorismate. EC 5.4.4.2
5. chorismate hydroxymutase (rxn01258): Chorismate <=> Isochorismate. EC 5.4.4.2, 5.4.99.6; dG'0 0.2 +/- 0.1 kcal/mol (openTECR)
6. 2-succinyl-5-enolpyruvyl-6-hydroxy-3-cyclohexene-1-carboxylate synthase (rxn11702): 2-Oxoglutarate + H+ + Isochorismate <=> CO2 + 2-Succinyl-5-enolpyruvyl-6-hydroxy-3-cyclohexene-1-carboxylate. EC 2.2.1.9
7. 2-succinyl-6-hydroxy-2,4-cyclohexadiene-1-carboxylate synthase (rxn11703): 2-Succinyl-5-enolpyruvyl-6-hydroxy-3-cyclohexene-1-carboxylate => Pyruvate + SHCHC. EC 4.2.99.20
8. (1R,6R)-6-hydroxy-2-succinylcyclohexa-2,4-diene-1-carboxylate hydrolyase (2-succinylbenzoate-forming) (rxn02832): SHCHC => H2O + Succinylbenzoate. EC 4.2.1.113
9. O-Succinylbenzoate:CoA ligase (AMP-forming) (rxn02831): ATP + CoA + Succinylbenzoate <=> PPi + AMP + Succinylbenzoyl-CoA. EC 6.2.1.26; dG'0 -3.2 +/- 1.6 kcal/mol (dGPredictor)
10. 4-(2-carboxyphenyl)-4-oxobutanoyl-CoA dehydratase (cyclizing) (rxn05024): H+ + Succinylbenzoyl-CoA => H2O + 1,4-Dihydroxy-2-naphthoyl-CoA. EC 4.1.3.36
11. 1,4-dihydroxy-2-naphthoyl-CoA hydrolase (rxn05023): H2O + 1,4-Dihydroxy-2-naphthoyl-CoA => CoA + H+ + 1-4-Dihydroxy-2-naphthoate. EC 3.1.2.28; dG'0 -6.9 +/- 0.4 kcal/mol (eQuilibrator)

Classes: Menaquinol Biosynthesis; Quinol and Quinone Biosynthesis; Cofactor, Prosthetic Group, Electron Carrier, and Vitamin Biosynthesis

Contains: 2-carboxy-1,4-naphthoquinol biosynthesis; demethylmenaquinol-6 biosynthesis I; hexaprenyl diphosphate biosynthesis; menaquinol-6 biosynthesis; superpathway of demethylmenaquinol-6 biosynthesis I